Mycobactin import ATP-binding/permease protein IrtA (gene IRTA, UniProt P9WQJ9, HMDBP13958); also called Iron-regulated transporter A

Organism: Mycobacterium tuberculosis H37Rv
EC: 7.2.2.-
Specific function: Part of the ABC transporter complex IrtAB involved in the import of iron-bound mycobactin (Fe-MBT) and carboxymycobactin (Fe-cMBT) (PubMed:16385031, PubMed:19948799) (By similarity). Mycobactins are then reduced by the siderophore interaction domain to facilitate iron release in the bacterial cell (By similarity). Transmembrane domains (TMD) form a pore in the membrane and the ATP-binding domain (NBD) is responsible for energy generation (By similarity). Required for replication in human macrophages and in mouse lungs (PubMed:16385031).
Domains: ABC_tran (PF00005), ABC_membrane (PF00664), FAD_binding_9 (PF08021), SIP (PF04954)

Associated metabolites
Mycobactins

Pathways
ABC transporters (map02010)

Gene Ontology
Biological process: siderophore-dependent iron import into cell; response to host iron concentration; iron acquisition from host; cellular response to iron ion starvation; pathogenesis; iron ion homeostasis
Cellular component: plasma membrane; integral to plasma membrane
Molecular function: ATPase-coupled transmembrane transporter activity; FAD binding; siderophore transmembrane transporter activity; oxidoreductase activity; ATP binding

References
PMID 9634230, PMID 21969609, PMID 12065475, PMID 16385031, PMID 18461140, PMID 19948799